RNA Cap Analogs
Homo sapiens, Comparative Toxicogenomics Database, MeSH D012314

RNA Cap Analogs affects the susceptibility to protein:
- DCP2 (PMID 21447710)
